Equation: (R)-carnitinamide + H2O = (R)-carnitine + NH4(+)
Left side:
- (R)-carnitinamide: CHEBI:17159; formula C7H17N2O2, charge 1; SMILES C[N+](C)(C)C[C@H](O)CC(N)=O
- H2O [water]: CHEBI:15377; formula H2O, charge 0; SMILES O
Right side:
- (R)-carnitine: CHEBI:16347; formula C7H15NO3, charge 0; SMILES C[N+](C)(C)C[C@H](O)CC(=O)[O-]
- NH4(+) [ammonium]: CHEBI:28938; formula H4N, charge 1; SMILES [NH4+]
Reaction SMILES (left to right): C[N+](C)(C)C[C@H](O)CC(N)=O.[H]O[H]>>C[N+](C)(C)C[C@H](O)CC(=O)[O-].[H][N+]([H])([H])[H]
Status: approved, chemically balanced.
Specific form of: a monocarboxylic acid amide + H2O = a monocarboxylate + NH4(+) (RHEA:12020)

Enzyme classification: EC 3.5.1.73, carnitinamidase
Gene Ontology function: GO:0047773 carnitinamidase activity
Cross-references: MetaCyc CARNITINAMIDASE-RXN; KEGG R01922
Comment: Published in: "Method for producing carnitine, L- carnitinamide hydrolase and method for producing same." Nakayama, K., Honda, H., Ogawa, Y., Ozawa, T. and Ota, T. Patent DE3728321, 1988, Chem. Abstr., 109 (1988), 22873.
Rhea entry RHEA:17537.
